Relations of Homo sapiens PRRT3 in Comparative Toxicogenomics Database, through Pathway Commons
Gene-to-gene relations here were derived automatically, often by joining two papers through a shared chemical. They need not mean that one gene acts on the other.

PRRT3 has its expression controlled by TGFB1 [PMID 30165855].
PRRT3 is affected by 17beta-estradiol [PMID 30165855]; 2,2',4,4'-Tetrabromodiphenyl ether [PMID 19095052]; CGP 52608 [PMID 28238834]; Enterolactone [PMID 19167446]; aflatoxin B1 [PMID 22100608]; benzo[a]pyrene [PMID 27901495]; copper(II) sulfate [PMID 19549813]; coumestrol [PMID 19167446]; dexamethasone [PMID 25047013]; doxorubicin [PMID 29803840]; entinostat [PMID 27188386]; hydrogen peroxide [PMID 20044591]; iron dichloride [PMID 35984750]; methylmercury chloride [PMID 28001369]; sunitinib [PMID 31533062]; valproic acid [PMID 23179753, 25979313, 27188386, 29154799].
PRRT3 is in a complex with RORA.